Organism: Homo sapiens

Regulation collected from pathway and interaction resources:
FOXP3 (Forkhead box protein P3) regulates transcription of [this gene product] [HTRIdb; PMID 20554955]
TP53 (Cellular tumor antigen p53) induces transcription of [this gene product] [HTRI, HTRIdb, DoRothEA confidence D; PMID 16980608]

Intercellular roles and location: intracellular

Target: ARL17B
Identifier: Q8IVW1
Protein name: Putative ADP-ribosylation factor-like protein 17A